conserved hypothetical protein (PA0250)

Organism: Pseudomonas aeruginosa PAO1
Location: Unknown
Specific function: adenyl nucleotide binding

Gene Ontology
Function: adenyl nucleotide binding